RebD, Dichlorochromopyrrolate synthase (MITE MITE0000067; uniprot Q8KHV6, genpept BAC10675.1)

Organism: Lechevalieria aerocolonigenes
Cluster: rebeccamycin (MIBiG BGC0000821)

Reaction 1: oxidation
  O=C(O)C(=O)Cc1c[nH]c2c(Cl)cccc12 => O=C(O)c1[nH]c(C(=O)O)c(-c2c[nH]c3c(Cl)cccc23)c1-c1c[nH]c2c(Cl)cccc12 [intermediate]
  reaction SMARTS: [#8:1]-[#6:2](-[#6:4](-[#6:6]-[#6:7]1:[#6:16]2:[#6:10](:[#6:11](:[#6:13]:[#6:14]:[#6:15]:2)-[Cl:12]):[nH:9]:[#6:8]:1)=[#8:5])=[#8:3]>>[#8:1]-[#6:2](-[#6:4]1:[#6:6](-[#6:7]2:[#6:16]3:[#6:10](:[#6:11](:[#6:13]:[#6:14]:[#6:15]:3)-[Cl:12]):[nH:9]:[#6:8]:2):[#6](-[#6]2:[#6]3:[#6](:[#6](:[#6]:[#6]:[#6]:3)-[Cl]):[nH]:[#6]:2):[#6](-[#6](=[#8])-[#8]):[nH]:1)=[#8:3]
  Rhea 27393, EC 1.21.98.2
  evidence: Heterologous expression; doi:10.1021/ja056749x

References: doi:10.1016/S1074-5521(02)00126-6, doi:10.1021/ja056749x